Cysteine and Methionine in Faecalibacterium prausnitzii
Subsystem of OptFlux repository model iFap484, a genome-scale metabolic model of Faecalibacterium prausnitzii. It holds 12 reactions and 14 genes.

1. serine O-acetyltransferase (SERAT), EC 2.3.1.30
   L-Serine_C3H7NO3 + Acetyl-CoA_C23H38N7O17P3S <-> Coenzyme A_C21H36N7O16P3S + O-Acetyl-L-serine_C5H9NO4  (cytosol)
   Genes: FAEPRAA2165_00336

2. cysteine synthase (CYSS), EC 2.5.1.47
   Hydrogen sulfide_H2S + O-Acetyl-L-serine_C5H9NO4 -> H+ + Acetate_C2H4O2 + L-Cysteine_C3H7NO2S  (cytosol)
   Genes: FAEPRAA2165_02858 and FAEPRAA2165_03463

3. cysteine synthase B (RHEA_30894), EC 2.5.1.47
   O-Acetyl-L-serine_C5H9NO4 + Thiosulfate_H2O3S2 <-> H+ + Acetate_C2H4O2 + S-sulfo-L-cysteine_C3H7NO5S2  (cytosol)
   Genes: FAEPRAA2165_02858 and FAEPRAA2165_03463

4. cystathionine b-lyase (CYSTL), EC 4.4.1.8
   H2O_H2O + L-Cystathionine_C7H14N2O4S -> Ammonium_H3N + Pyruvate_C3H4O3 + L-Homocysteine_C4H9NO2S  (cytosol)
   Genes: FAEPRAA2165_00031 and FAEPRAA2165_01097

5. Homocysteine Methyltransferase (HCYSMT2), EC 2.1.1.10
   L-Homocysteine_C4H9NO2S + S-Methyl-L-methionine_C6H13NO2S -> H+ + 2 L-Methionine_C5H11NO2S  (cytosol)
   Genes: FAEPRAA2165_03498

6. methionine adenosyltransferase (METAT), EC 2.5.1.6
   ATP_C10H16N5O13P3 + H2O_H2O + L-Methionine_C5H11NO2S -> Phosphate_H3O4P + Diphosphate_H4O7P2 + S-Adenosyl-L-methionine_C15H22N6O5S  (cytosol)
   Genes: FAEPRAA2165_00344

7. homocysteine S-methyltransferase (HCYSMT), EC 2.1.1.10
   L-Homocysteine_C4H9NO2S + S-Adenosyl-L-methionine_C15H22N6O5S -> H+ + L-Methionine_C5H11NO2S + S-Adenosyl-L-homocysteine_C14H20N6O5S  (cytosol)
   Genes: FAEPRAA2165_03498

8. S-adenosylhomocysteine nucleosidase (AHCYSNS), EC 3.2.2.9
   H2O_H2O + S-Adenosyl-L-homocysteine_C14H20N6O5S -> Adenine_C5H5N5 + S-Ribosyl-L-homocysteine_C9H17NO6S  (cytosol)
   Genes: FAEPRAA2165_02641

9. S-ribosylhomocysteine cleavage enzyme (RHCCE), EC 4.4.1.21
   S-Ribosyl-L-homocysteine_C9H17NO6S -> L-Homocysteine_C4H9NO2S + 4,5-dihydroxy-2,3-pentanedione_C5H8O4  (cytosol)
   Genes: FAEPRAA2165_00968

10. methionine synthase (METS), EC 2.1.1.13
   L-Homocysteine_C4H9NO2S + 5-Methyltetrahydrofolate_C20H25N7O6 -> H+ + L-Methionine_C5H11NO2S + 5,6,7,8-Tetrahydrofolate_C19H23N7O6  (cytosol)
   Genes: FAEPRAA2165_02554 and FAEPRAA2165_02555

11. homoserine O-succinyltransferase (HSST), EC 2.3.1.46
   L-Homoserine_C4H9NO3 + Succinyl-CoA_C25H40N7O19P3S -> Coenzyme A_C21H36N7O16P3S + O-Succinyl-L-homoserine_C8H13NO6  (cytosol)
   Genes: FAEPRAA2165_03037

12. O-acetylhomoserine sulfhydrylase (MET17_1), EC 2.5.1.49
   Methanethiol_CH4S + O-Acetyl-L-homoserine_C6H11NO4 -> Acetate_C2H4O2 + L-Methionine_C5H11NO2S  (cytosol)
   Genes: FAEPRAA2165_02558 and FAEPRAA2165_03036

Genes: FAEPRAA2165_00336, FAEPRAA2165_02858, FAEPRAA2165_03463, FAEPRAA2165_00031, FAEPRAA2165_01097, FAEPRAA2165_02641, FAEPRAA2165_03037, FAEPRAA2165_00344, FAEPRAA2165_03498, FAEPRAA2165_02554, FAEPRAA2165_02555, FAEPRAA2165_00968, FAEPRAA2165_02558, FAEPRAA2165_03036